Organism: Homo sapiens
Source: CPAD, pathway category

Members (3):
- ANGPT2, CCN2, POSTN

Category: Focal adhesion; MAPK signaling pathway